PPP1R15B (Homo sapiens): relations recorded in Comparative Toxicogenomics Database

PPP1R15B is affected by N(alpha)-methyl-L-tryptophan [PMID 31054353]; Silver [PMID 22576574, 26014281]; acrylamide [PMID 32763439]; all-trans-retinoic acid [PMID 33167477]; benzo[a]pyrene [PMID 20064835]; benzo[a]pyrene diol epoxide I [PMID 20382639]; bisphenol A [PMID 25575267, 33670352]; copper(II) sulfate [PMID 19549813]; coumarin [PMID 35688186]; cyclosporin A [PMID 25562108]; doxorubicin [PMID 29803840]; formaldehyde [PMID 20655997]; leflunomide [PMID 28988120]; methylparaben [PMID 31745603]; ozone [PMID 35430440]; phenobarbital [PMID 19159669]; sunitinib [PMID 31533062]; tris(2-butoxyethyl) phosphate [PMID 29024780]; urethane [PMID 28818685]; valproic acid [PMID 25064622, 25979313, 29154799].